sorting nexin-21
KEGG ortholog K17932
Symbol: SNX21

[Functional classification]
- KEGG Orthology (KO) > Brite Hierarchies > Protein families: signaling and cellular processes > Domain-containing proteins not elsewhere classified
- Domain-containing proteins not elsewhere classified > Phox homology (PX) domain-containing proteins > Sorting nexins

[Genes in model organisms]
- Homo sapiens (human): SNX21
- Mus musculus (house mouse): Snx21
- Rattus norvegicus (rat): Snx21
- Danio rerio (zebrafish): snx21

[References]
- Zeng W et al. Expression of a novel member of sorting nexin gene family, SNX-L, in human liver development. Biochem Biophys Res Commun 299:542-8 (2002) PMID:12459172
